Schematic representation of coagulation initiation and amplification
Selective factor VIII activation by the tissue factor–factor VIIa–factor Xa complex. Yuichi Kamikubo, et al. Blood. 2017 Oct 5;130(14):1661-1670. PMC5630012, F1

Schematic representation of coagulation initiation and amplification. (A) In the current paradigm, activation of the FVIII and FV cofactors is considered to be primarily a thrombin-mediated feedback reaction, although a key role of FXa in relation to thrombin has been demonstrated for FV activation. (B) The coagulation scheme supported by the present studies highlights in addition the newly identified selective activation of FVIII by nascent FXa within the extrinsic TF-FVIIa-FXa initiation complex prior to inhibition by TFPI. By concurrently activating FIX, the extrinsic TF-FVIIa complex can initiate directly the FVIIIa-FIXa antihemophilic pathway. The 2 depicted mechanisms of coagulation activation may be variably integrated in response to different stimuli.
